Bufexamac (JAN/INN)
KEGG drug D01271
Also called: Anderm (TN)

## Properties
  Formula: C12H17NO3
  Exact mass: 223.1208
  Mol weight: 223.27

## Efficacy
  Anti-inflammatory, COX inhibitor

## Targets
  PTGS1 (COX1)
  PTGS2 (COX2)

## Pathways of the targets
  Arachidonic acid metabolism (hsa00590)

## Class
  Anti-inflammatory
  DG01504  Nonsteroidal anti-inflammatory drug (NSAID)
  DG01906  Anti-inflammatory drug, acetic acid derivatives

## Classification
  Anatomical Therapeutic Chemical (ATC) classification > M MUSCULO-SKELETAL SYSTEM > M01 ANTIINFLAMMATORY AND ANTIRHEUMATIC PRODUCTS > M01A ANTIINFLAMMATORY AND ANTIRHEUMATIC PRODUCTS, NON-STEROIDS > M01AB Acetic acid derivatives and related substances > M01AB17 Bufexamac
  Anatomical Therapeutic Chemical (ATC) classification > M MUSCULO-SKELETAL SYSTEM > M02 TOPICAL PRODUCTS FOR JOINT AND MUSCULAR PAIN > M02A TOPICAL PRODUCTS FOR JOINT AND MUSCULAR PAIN > M02AA Antiinflammatory preparations, non-steroids for topical use > M02AA09 Bufexamac
  Classification of Japanese OTC drugs > Agents for integumentary system > 57 Analgesic, antipruritic, astringent, and anti-inflammatory remedies (incl. gel patches)
  Risk category of Japanese OTC drugs > Second-class OTC drugs > Inorganic and organic chemicals > Bufexamac
  Drug groups > Anti-inflammatory > DG01504  Nonsteroidal anti-inflammatory drug (NSAID) > DG01906  Anti-inflammatory drug, acetic acid derivatives
  Target-based classification of drugs > Enzymes > Oxidoreductases (EC1) > Prostaglandin synthase > PTGS1 (COX1)
  Target-based classification of drugs > Enzymes > Oxidoreductases (EC1) > Prostaglandin synthase > PTGS2 (COX2)

## Comment
  Nonsteroidal anti-inflammatory drug (NSAID)
  ATC code: M01AB17 M02AA09

## Cross-references
  CAS: 2438-72-4
  PubChem: 7848334
  PDB-CCD: A4Z[PDBj]
  LigandBox: D01271
  NIKKAJI: J3.390A
